Pathway figure: Far-infrared suppresses skin photoaging in ultraviolet B-exposed fibroblasts and hairless mice
Paper: Far-infrared suppresses skin photoaging in ultraviolet B-exposed fibroblasts and hairless mice. Hui-Wen Chiu, et al. PLoS One. 2017;12(3):e0174042. PMC5354422, F6

Caption: FIR inhibits MMPs and leads to interference with collagen degradation. Furthermore, FIR increases collagen synthesis through the TGF-β/Smad pathway. In addition, FIR-induced autophagy may be mediated by inhibition of the Akt/mTOR signaling pathway. Autophagy can block the epidermal hyperproliferative response to UV and may suppress photoaging.
